OptFlux repository model iAC560: *Other
Organism: Leishmania major strain Friedlin
16 reactions and 12 genes.

reaction | equation | compartment | EC | gene rule | PMID
ADHAPRg_LM: acyldihydroxyacetonephosphate reductase (L. major) | 0.01 Glycerone phosphate L major + H + Nicotinamide adenine dinucleotide phosphate reduced → 0.01 1 Acyl sn glycerol 3 phosphate L major + Nicotinamide adenine dinucleotide phosphate | glycosome | 1.1.1.101 | - | -
ASCTm: acetate:succinate-CoA-transferase; mitochondrial | Acetyl CoA + Succinate → Acetate + Succinyl CoA | mitochondria | 2.8.3.8 | - | -
GSS: glutathionylspermidine synthase | ATP + Reduced glutathione + Spermidine ⇌ ADP + Glutathionylspermidine + H + Phosphate | cytosol | - | - | -
TRYS: trypanothione synthetase | ATP + Reduced glutathione + Glutathionylspermidine ⇌ ADP + Phosphate + Reduced trypanothione | cytosol | 6.3.1.9 | LmjF27.1870 or LmjF36.4300 or LmjF23.0460 | -
TRPDOX: trypanothione/tryparedoxin system | Oxidized tryparedoxin + Reduced trypanothione → Reduced tryparedoxin + Oxidized trypanothione | cytosol | - | - | -
TRYP: tryparedoxin peroxidase | Hydrogen peroxide + Reduced trypanothione ⇌ 2 H2O + Oxidized trypanothione | cytosol | - | LmjF15.1060 or LmjF15.1080 or LmjF15.1100 or LmjF15.1120 or LmjF15.1140 or LmjF15.1160 | -
HCO3Em: HCO3 equilibration reaction, mitochondrial | CO2 + H2O ⇌ H + Bicarbonate | mitochondria | 4.2.1.1 | - | -
HSAT: Acetyl-CoA:L-homoserine O-acetyltransferase | Acetyl CoA + L Homoserine ⇌ O Acetyl L homoserine + Coenzyme A | cytosol | 2.3.1.31 | - | -
MannanSys: Mannan synthesis | GDP D mannose → GDP + H + Mannan | cytosol | - | - | -
NH4DIS: nh4 Dissociation | Ammonium ⇌ H + Ammonia | cytosol | - | - | -
NH4DISg: nh4 Dissociation | Ammonium ⇌ H + Ammonia | glycosome | - | - | -
PYNP2: pyrimidine-nucleoside phosphorylase (uracil) | Phosphate + Uridine ⇌ alpha D Ribose 1 phosphate + Uracil | cytosol | 2.4.2.3 | - | -
TRYPg: tryparedoxin peroxidase | Hydrogen peroxide + Reduced trypanothione ⇌ 2 H2O + Oxidized trypanothione | glycosome | - | LmjF15.1040 | -
TRYR: trypanothione reductase | Nicotinamide adenine dinucleotide phosphate + Reduced trypanothione ⇌ H + Nicotinamide adenine dinucleotide phosphate reduced + Oxidized trypanothione | glycosome | 1.8.1.12 | LmjF05.0350 | -
TRYPm: tryparedoxin peroxidase | Hydrogen peroxide + Reduced trypanothione ⇌ 2 H2O + Oxidized trypanothione | mitochondria | - | LmjF23.0040 | -
in_DM_nadph_r_: NADPH demand, ER | Nicotinamide adenine dinucleotide phosphate reduced ⇌ H + Nicotinamide adenine dinucleotide phosphate | endoplasmic_Reticulum | - | - | -